Multiple substrates can contribute to cellular bioenergetics by providing acetyl CoA
Metabolic Reprogramming in Glioma. Marie Strickland, et al. Front Cell Dev Biol. 2017;5:43. PMC5405080, Figure 4

Multiple substrates can contribute to cellular bioenergetics by providing acetyl CoA. This schematic shows an integrated view of glioma cell metabolism, demonstrating that ketones providing acetyl CoA will fuel both energy production and biosynthesis of raw materials (e.g., nucleic acids, amino acids, phospholipids and other molecules). The non-oxidative use of glucose by glioma cells is shown in green; particularly the Warburg Effect1 where cancer cells undergo glycolysis that is not followed by oxidation, instead converting the end product pyruvate into lactate and releasing it into the extracellular space. Aerobic respiratory pathways used by glioma cells are shown in blue; glioma cells appear to engage in a Futile Cycle2 (gray) where fatty acids are continuously synthesized and oxidized in glioma cells (it has been shown that inhibiting either pathway reduces cellular proliferation and slows tumor progression). Ketolysis, shown in violet, and fatty acid oxidation, shown in teal, provides acetyl CoA which fuels the Kreb's Cycle and oxidative phosphorylation; acetyl CoA produced from any source facilitates anapleurosis and biosynthesis of many molecules critical to cellular function. Metabolic intermediates, such as those produced by the Kreb's Cycle and oxidative phosphorylation, impinge on other cellular functions, as shown in yellow. *Interactions between enzymes that link catabolic pathways, which have been identified in other cancers but not yet studied in glioma, are shown in red. These include: the Randle Effect3 where NADH and acetyl CoA produced during fatty acid (FA) oxidation inhibit pyruvate dehydrogenase, thus promoting glucose's alternative fate (release as lactate), the Corbet-Feron Effect4 where lactate-induced acidification of the microenvironment promotes the FA oxidation phenotype via acetylation-mediated activation of mitochondrial proteins, and sirtuin-mediated regulation of histone acetylation5.
